Type: protein
Organism: Homo sapiens

Targets:
1. [this protein] up-regulates the activity of GNA13 by binding. PMID 37742189
2. [this protein] up-regulates the activity of GNA14 by binding. PMID 31160049
3. [this protein] up-regulates the activity of GNAI1 by binding. PMID 31160049
4. [this protein] up-regulates the activity of GNAI3 by binding. PMID 31160049
5. [this protein] up-regulates the activity of GNAL by binding. PMID 31160049
6. [this protein] up-regulates the activity of GNAO1 by binding. PMID 31160049, PMID 37742189
7. [this protein] up-regulates the activity of GNAQ by binding. PMID 37742189, PMID 31160049
8. [this protein] up-regulates the activity of GNAS by binding. PMID 31160049
9. [this protein] up-regulates the activity of GNAZ by binding. PMID 31160049

Regulator: EDNRB
Identifier: P24530
Protein name: Endothelin receptor type B